Candidate Homo sapiens genes, from OCR of the figure and alias matching: NDRG1, EGFR, CDH1, SGK1

Caption: NDRG1 pathways in breast cancer. NDRG1 can promote tumor growth via (1) mTORC2/AKT pathway [] or (2) TGFβ1 []; on the other hand, several NDRG1-regulated pathways (3) have been reported to suppress tumor growth [,,]. Created with BioRender.com.
Paper: NDRGs in Breast Cancer: A Review and In Silico Analysis. Emilly S. Villodre, et al. Cancers (Basel). 2024 Apr;16(7):1342. PMC11011033, F3
Pathway figure: NDRGs in Breast Cancer: A Review and In Silico Analysis
